Alanine and Aspartate Metabolism in Escherichia coli O26:H11 str. 11368
Subsystem of iECO26_1355, a genome-scale metabolic model of Escherichia coli O26:H11 str. 11368. It holds 10 reactions and 13 genes.

1. Alanine racemase (ALAR), EC 5.1.1.1
   L-Alanine <-> D-Alanine  (cytosol)
   Genes: dadX or alr

2. D-Amino acid dehydrogenase (DAAD), EC 1.4.99.1
   D-Alanine + FAD + H2O -> FADH2 + Ammonium + Pyruvate  (cytosol)
   Genes: dadA

3. L-alanine transaminase (ALATA_L), EC 2.6.1.2
   2-Oxoglutarate + L-Alanine <-> L-Glutamate + Pyruvate  (cytosol)
   Genes: yfbQ or yfdZ

4. Aspartate transaminase (ASPTA), EC 2.6.1.1
   2-Oxoglutarate + L-Aspartate <-> L-Glutamate + Oxaloacetate  (cytosol)
   Genes: aspC

5. L-asparaginase (ASNNpp), EC 3.5.1.38, 3.5.5.4, 3.5.1.1
   L-Asparagine + H2O -> L-Aspartate + Ammonium  (periplasm)
   Genes: ansB

6. Valine-pyruvate aminotransferase (VPAMTr_copy2), EC 2.6.1.66
   3-Methyl-2-oxobutanoate + L-Alanine -> Pyruvate + L-Valine  (cytosol)
   Genes: avtA

7. L-asparaginase (ASNN), EC 3.5.1.38, 3.5.5.4, 3.5.1.1
   L-Asparagine + H2O -> L-Aspartate + Ammonium  (cytosol)
   Genes: ansA or iaaA

8. Asparagine synthase (glutamine-hydrolysing) (ASNS1), EC 6.3.5.4
   L-Aspartate + ATP + L-Glutamine + H2O -> AMP + L-Asparagine + L-Glutamate + H+ + Diphosphate  (cytosol)
   Genes: asnB

9. Asparagine synthetase (ASNS2), EC 6.3.1.1, 6.3.5.4
   L-Aspartate + ATP + Ammonium -> AMP + L-Asparagine + H+ + Diphosphate  (cytosol)
   Genes: asnA

10. L-aspartase (ASPT), EC 4.3.1.1
   L-Aspartate -> Fumarate + Ammonium  (cytosol)
   Genes: aspA

Genes: dadX, alr, yfbQ, yfdZ, ansA, iaaA, ansB, asnB, asnA, aspA, aspC, dadA, avtA